Type: metabolite

Targets:
- mevalonate kinase [Mvk] (inhibitor, feedback inhibition; pKi 5.6; rat; PMID 2153681)
- mevalonate kinase [Mvk] (inhibitor, feedback inhibition; pKi 6.5; rat; PMID 14679225)
- mevalonate kinase [MVK] (inhibitor, feedback inhibition, selective; pKi 7.0; human; PMID 9392419)
- mevalonate kinase [MVK] (inhibitor, feedback inhibition; pKi 7.5; human; PMID 18302342)

Ligand: trans,trans-farnesyl diphosphate